DLL4
Organism: Homo sapiens
Protein name: Delta-like protein 4

Receptors in cell-cell communication lists:
1. NOTCH1 (Neurogenic locus notch homolog protein 1): listed by Baccin 2019 (via LIANA), CellCall (via LIANA), CellChatDB (via LIANA), CellChatDB v2, CellPhoneDB (via LIANA), CellPhoneDB v5, CellTalkDB, Cellinker (via LIANA), ConnectomeDB2025, EMBRACE (via LIANA), ICELLNET (via LIANA), ICELLNET v2, LIANA consensus, LRdb, NicheNet v1, NicheNet v2, OmniPath ligrecextra, Pavlicev 2017, Qiao 2014, Ramilowski 2015, Raredon 2019, connectomeDB2020, iTALK; NOTCH signalling; cell-cell contact; Signaling by Notch; ligand-receptor; Notch pathway; plasma membrane ligand; literature supported; stimulation; NOTCH; PMID 22353464, 15137944, 19494260, 16219802, 10837024, 11739188, 30289388, 32820046, 23331499, 18988627, 16140393, 16713569
2. NOTCH3 (Neurogenic locus notch homolog protein 3): listed by Baccin 2019 (via LIANA), CellCall (via LIANA), CellChatDB (via LIANA), CellChatDB v2, CellPhoneDB (via LIANA), CellPhoneDB v5, CellTalkDB, Cellinker (via LIANA), ConnectomeDB2025, EMBRACE (via LIANA), ICELLNET (via LIANA), ICELLNET v2, LIANA consensus, LRdb, NicheNet v1, NicheNet v2, OmniPath ligrecextra, Pavlicev 2017, Ramilowski 2015, Raredon 2019, connectomeDB2020, iTALK; NOTCH signalling; cell-cell contact; Signaling by Notch; ligand-receptor; Notch pathway; plasma membrane ligand; literature supported; stimulation; NOTCH; PMID 22353464, 15137944, 19494260, 18182388, 29230914, 29910816
3. NOTCH4 (Neurogenic locus notch homolog protein 4): listed by Baccin 2019 (via LIANA), CellCall (via LIANA), CellChatDB (via LIANA), CellChatDB v2, CellPhoneDB (via LIANA), CellPhoneDB v5, CellTalkDB, Cellinker (via LIANA), ConnectomeDB2025, EMBRACE (via LIANA), HPMR (via LIANA), ICELLNET v2, LIANA consensus, LRdb, NicheNet v1, NicheNet v2, OmniPath ligrecextra, Pavlicev 2017, Ramilowski 2015, Raredon 2019, connectomeDB2020, iTALK; NOTCH signalling; cell-cell contact; Signaling by Notch; ligand-receptor; Notch pathway; plasma membrane ligand; literature supported; stimulation; NOTCH; PMID 22353464, 16921404, 16219802, 12814948, 10837027, 18988627, 23331499
4. NOTCH2 (Neurogenic locus notch homolog protein 2): listed by Baccin 2019 (via LIANA), CellCall (via LIANA), CellChatDB (via LIANA), CellChatDB v2, CellPhoneDB (via LIANA), CellPhoneDB v5, CellTalkDB, Cellinker (via LIANA), ConnectomeDB2025, ICELLNET (via LIANA), ICELLNET v2, LIANA consensus, LRdb, NicheNet v1, NicheNet v2, OmniPath ligrecextra, Pavlicev 2017, Ramilowski 2015, Raredon 2019, connectomeDB2020, iTALK; NOTCH signalling; cell-cell contact; Signaling by Notch; ligand-receptor; Notch pathway; plasma membrane ligand; inferred from the human pair; literature supported; stimulation; NOTCH; PMID 22353464, 15137944, 19494260, 22842086, 30289388, 32820046, 30181175